Biosynthetic pathway of caffeoylquinic acids in plants
Identification and Functional Characterization of Genes Involved in the Biosynthesis of Caffeoylquinic Acids in Sunflower (Helianthus annuus L.). Ketthida Cheevarungnapakul, et al. Front Plant Sci. 2019;10:968. PMC6685037, F2

Biosynthetic pathway of caffeoylquinic acids in plants. The roles of phenylalanine ammonia lyase (PAL), cinnamate 4-hydroxylase (C4H), 4-hydroxycinnamoyl-CoA ligase (4CL), hydroxycinnamoyl-CoA:quinate hydroxycinnamoyl transferase (HQT), hydroxycinnamoyl-CoA:shikimate/quinate hydroxycinnamoyl transferase (HCT), and p-coumaroyl ester 3′-hydroxylase (C3′H) are depicted.
